# ywjG

Organism: Bacillus subtilis 168
Source: DBTBS 4.1

Genes
Genes Synonyms Direction Genome position Function COG ID
ywjG
+ 3810090..3810611

 

Operon evidence: Genome analysis
Reference: Trach K, et al. (1988)
Comments: The terminator proposed by Trach, near the ywjG stop codon, lacks a T-stretch.

Promoters

No Data

Terminator

Terminator sequence Absolute position Position from stop codon Free energy [kcal/mol] Downstream of
AAAAAGACTTGCCCGCTTTTGACAAACGGCAAGTCTTTTTTATTACTTCT
     >>>>>>>>              <<<<<<<<
3810656..3810685
45..74
-13.4
ywjG
